Summary of pathways controlling muscle protein synthesis (MPS) and muscle protein breakdown (MPB)
Muscle function in COPD: a complex interplay. Anna V Donaldson, et al. Int J Chron Obstruct Pulmon Dis. 2012;7:523-535. PMC3430120, F2

Summary of pathways controlling muscle protein synthesis (MPS) and muscle protein breakdown (MPB). The role of myostatin in MPS and MPB has also been included. Myostatin is held in an inactive state by its pro-peptide, follistatin, and inhibitory binding proteins – growth and differentiation factor-associated serum protein-1 (GASP-1) and follistatin-like related gene, (FLRG) as shown. Upon activation, it binds to its transmembrane receptor activin receptor type IIB (ActRIIB), which then forms homodimers with activin receptor-like kinase 4 or 5 (Alk 4/5). The SMAD signaling pathway is then activated and translocation of this transcription factor complex to the nucleus occurs, where MyoD production and therefore myoblast proliferation and fusion are blocked. Myostatin is also proposed to increase proteosomal activity in a FoxO-dependent manner. Activation of MAP kinase is mediated via myostatin either via p38 or ERK1/2, which leads to the blocking of genes involved in myogenesis.Notes: → denotes stimulation; ⊣ indicates inhibition.Abbreviations: 4E-BP1, eukaryotic translation initiation factor 4E binding protein-1; Akt, protein kinase B; ERK, extracellular signal-regulated kinase; eIF2B, eukaryotic initiation factor 2B; FoxO, forkhead box class O; GSK-3β, glycogen synthase kinase-3β; IGF-1, insulin-like growth factor-1; IL-6, interleukin-6; MAP, mitogen-activated protein; mTOR, mammalian target of rapamycin; MuRF, muscle-specific RING finger protein; p70S6k, 70-kD ribosomal S6 protein kinase; PGC1α, peroxisome proliferator-activated receptor gamma co-activator 1-alpha; PI3K, phosphoinositide 3-kinase; PPAR, peroxisome proliferator-activated receptor; SMAD,; TNF-α, tumor necrosis factor-alpha; GASP-1, growth and differentiation factor-associated serum protein-1; IGF-R, insulin-like growth factor-1 receptor; Ca2+, calcium ion; NFκB, nuclear factor κB.

Possible Homo sapiens genes, matched automatically to the figure's text: IGF1, MYF5, MTOR, COPD
